RHEA:75915: serinol + NAD(+) + H2O = dihydroxyacetone + NH4(+) + NADH + H(+)

Participants:
- serinol [serinol(1+)]: CHEBI:194490; formula C3H10NO2, charge 1; SMILES [NH3+]C(CO)CO
- NAD(+) [NAD(1−)]: CHEBI:57540; formula C21H26N7O14P2, charge -1; SMILES NC(=O)c1ccc[n+]([C@@H]2O[C@H](COP(=O)([O-])OP(=O)([O-])OC[C@H]3O[C@@H](n4cnc5c(N)ncnc54)[C@H](O)[C@@H]3O)[C@@H](O)[C@H]2O)c1
- H2O [water]: CHEBI:15377; formula H2O, charge 0; SMILES O
- dihydroxyacetone: CHEBI:16016; formula C3H6O3, charge 0; SMILES O=C(CO)CO
- NH4(+) [ammonium]: CHEBI:28938; formula H4N, charge 1; SMILES [NH4+]
- NADH [NADH(2−)]: CHEBI:57945; formula C21H27N7O14P2, charge -2; SMILES NC(=O)C1=CN([C@@H]2O[C@H](COP(=O)([O-])OP(=O)([O-])OC[C@H]3O[C@@H](n4cnc5c(N)ncnc54)[C@H](O)[C@@H]3O)[C@@H](O)[C@H]2O)C=CC1
- H(+) [hydron]: CHEBI:15378; formula H, charge 1; SMILES [H+]
Reaction SMILES (left to right): [NH3+]C(CO)CO.NC(=O)C1=CC=C[N+]([C@@H]2O[C@H](COP(=O)([O-])OP(=O)([O-])OC[C@H]3O[C@@H](N4C=NC5=C4N=CN=C5N)[C@H](O)[C@@H]3O)[C@@H](O)[C@H]2O)=C1.[H]O[H]>>O=C(CO)CO.[H][N+]([H])([H])[H].NC(=O)C1=CN([C@@H]2O[C@H](COP(=O)([O-])OP(=O)([O-])OC[C@H]3O[C@@H](N4C=NC5=C4N=CN=C5N)[C@H](O)[C@@H]3O)[C@@H](O)[C@H]2O)C=CC1.[H+]
Status: approved, chemically balanced.
Comment: Published in: Itoh, N., Yachi, C. and Kudome, T. Determining a novel NAD+-dependent amine dehydrogenase with a broad substrate range from Streptomyces virginiae IFO 12827: purification and characterization. Journal of Molecular Catalysis B: Enzymatic 10 (2000) 281–290. DOI:10.1016/S1381-1177(00)00111-9
Specific form of: a secondary alkyl amine + NAD(+) + H2O = a ketone + NH4(+) + NADH + H(+) (RHEA:74175)

Enzymes curated in Swiss-Prot (1 proteins, 1 organisms):
- Streptomyces virginiae (Streptomyces cinnamonensis): ADK75_29445, Amine dehydrogenase (A0A0L8M630; experimental)
